3-dinitrobenzene
Homo sapiens, Comparative Toxicogenomics Database, MeSH C017906

3-dinitrobenzene results in decreased expression of mRNA:
- CYP11A1, CYP17A1 (PMID 22841810)

Interactions in context:
- BCL2L1 protein results in decreased susceptibility to 3-dinitrobenzene (PMID 10960601)
